Organism: Burkholderia lata (strain ATCC 17760 / DSM 23089 / LMG 22485 / NCIMB 9086 / R18194 / 383)

Sub-pathway: GMP from XMP (L-Gln route)
Step 1 of 1: GMP synthase [glutamine-hydrolyzing], gene guaA (Bcep18194_A5299), UniProt Q39F73, EC 6.3.5.2
  XMP + L-glutamine + ATP + H2O = GMP + L-glutamate + AMP + diphosphate + 2 H(+) [RHEA:11680]
  Evidence for the pathway: by sequence model

Pathway: GMP biosynthesis (purine metabolism) in Burkholderia lata (strain ATCC 17760 / DSM 23089 / LMG 22485 / NCIMB 9086 / R18194 / 383).
